Network: Salmonella SopB to RhoG signaling pathway
KEGG network element N01133, Homo sapiens
Type: Pathogen

## Definition
SopB -> ARHGEF26 -> RHOG -> ELMO

## Steps
(1) SopB (ipgD) activates ARHGEF26.
(2) ARHGEF26 activates RHOG.
(3) RHOG activates ELMO (ELMO1, ELMO2, ELMO3).

## Perturbants
* K13085 (SopB)  ipgD; phosphatidylinositol-4,5-bisphosphate 4-phosphatase

## Genes
* ARHGEF26; Rho guanine nucleotide exchange factor 26 (GeneID 26084)
* RHOG; ras homolog family member G (GeneID 391)
* ELMO1; engulfment and cell motility 1 (GeneID 9844)
* ELMO2; engulfment and cell motility 2 (GeneID 63916)
* ELMO3; engulfment and cell motility 3 (GeneID 79767)

## Network maps
* Salmonella (nt06181)

## Pathways
* Salmonella infection (hsa05132)

## Diseases
* Salmonellosis (H00113)

## References
* Patel JC and Galan JE. Differential activation and function of Rho GTPases during Salmonella-host cell interactions. J Cell Biol 175:453-63 (2006) doi:10.1083/jcb.200605144
